MNXR168501: reaction in the MetaNetX namespace

Reaction: decanoate + H(+) + glycerol = 1-decanoylglycerol + H2O
Mass and charge balanced.
Compounds:
- decanoate (MNXM1043; chebi:27689), C10H19O2, charge -1, SMILES CCCCCCCCCC(=O)[O-]
- H(+) (MNXM1; mnx:PROTON), H, charge 1, SMILES [H+]
- glycerol (MNXM89612; chebi:17754), C3H8O3, charge 0, SMILES OCC(O)CO
- 1-decanoylglycerol (MNXM146800; chebi:75547), C13H26O4, charge 0, SMILES CCCCCCCCCC(=O)OCC(O)CO
- H2O (WATER; mnx:WATER), H2O, charge 0, SMILES [H]O[H]

The same reaction in each source database:
- Rhea 44320: 1-decanoylglycerol + H2O = decanoate + glycerol + H(+)
